Target: TARM1
Organism: Homo sapiens
Identifier: B6A8C7
Protein name: T-cell-interacting, activating receptor on myeloid cells protein 1

Regulation collected from pathway and interaction resources:
- BTN1A1 (Butyrophilin subfamily 1 member A1) acts on TARM1 [Cellinker, Wojtowicz2020; PMID 32822567]
- FCGR2A (Low affinity immunoglobulin gamma Fc region receptor II-a) acts on TARM1 [Cellinker, Wojtowicz2020; PMID 32822567]

Intercellular roles and location: adhesion, cell adhesion, cell surface, intracellular, plasma membrane, plasma membrane transmembrane, receptor, transmembrane